Pathway figure: Renin-angiotensin system is a pivotal regulator of hypertension, which controls the homeostasis of main electrolytes and body fluids
Paper: JAK Inhibition as a New Treatment Strategy for Patients with COVID-19. Farhad Seif, et al. Int Arch Allergy Immunol. 2020 May 11;181(6):467-475. PMC7270061, F1
Automatic matches of the figure's words to Homo sapiens gene names (unchecked): ACE2, ACE

Caption: The renin-angiotensin system is a pivotal regulator of hypertension, which controls the homeostasis of main electrolytes and body fluids. It starts with liver synthesis of the angiotensin (Ang) peptide precursor, named angiotensinogen. Subsequently, the potent vasoconstrictive peptide Ang II is cleaved by ACE, which increases blood pressure through the activation of Ang II type 1 (AT1R). In contrast, ACE2 inactivates Ang II by removing the C-terminal phenyl alanine residue to yield heptapeptide Ang (1–7), which exerts its opposing effects through the Mas receptor. Ang I is also cleaved to Ang (1–7) and Ang (1–9) by the action of neprilysin and ACE2, respectively. Then, Ang-1–9 is cleaved with the help of either NEP or ACE to produce Ang-1–7 in a minor pathway. Higher levels of Ang (1–7) originate from Ang II rather than Ang I and Ang (1–9).
